A drug

## Properties
Formula: C9H8N2O
Exact mass: 160.0637
Mol weight: 160.17

## Efficacy
Cardiotonic

## Class
Cardiovascular agent
DG01703  Cardiotonic
DG01757  Amrinone type cardiotonic
DG01507  Phosphodiesterase III inhibitor
DG01757  Amrinone type cardiotonic

The drug described above: Medorinone (USAN/INN)
KEGG drug D04884

## Classification
Drug groups > Cardiovascular agent > DG01703  Cardiotonic > DG01757  Amrinone type cardiotonic
Drug groups > Cardiovascular agent > DG01507  Phosphodiesterase III inhibitor > DG01757  Amrinone type cardiotonic

## Cross-references
CAS: 88296-61-1
PubChem: 47206648
LigandBox: D04884
NIKKAJI: J355.702B
